Regulated entity: MRGPRD
Type: protein
Organism: Homo sapiens
Identifier: Q8TDS7
Protein name: Mas-related G protein-coupled receptor member D

Curated causal relations that act on it:
1. Alamandine (chemical) up-regulates the activity of MRGPRD by binding.
  Evidence (PMID 23446738; Cricetulus griseus, CHO cell): Alamandine produces several physiological actions that resemble those produced by angiotensin-(1-7), including vasodilation, antifibrosis, antihypertensive, and central effects. Interestingly, our data reveal that its actions are independent of the known vasodilator receptors of the RAS, Mas, and angiotensin II type 2 receptor. Rather, we demonstrate that alamandine acts through the Mas-related G-protein-coupled receptor, member D.